Caption: Putative biosynthetic pathway of phenylpropene (PP)-type oils in perilla. In the text, the oil types of each strain of perilla are represented as PP-em, PP-m, PP-md, PP-emd, and PP-mdn, meaning that each strain mainly contains elemicin + myristicin, myristicin, myristicin + dillapiole, elemicin + myristicin + dillapiole, and myristicin + dillapiole + nothoapiole, respectively.
Paper: Cloning and Expression of a Perilla frutescens Cytochrome P450 Enzyme Catalyzing the Hydroxylation of Phenylpropenes. Mariko Baba, et al. Plants (Basel). 2020 May;9(5):577. PMC7284770, F1
Pathway figure: Putative biosynthetic pathway of phenylpropene (PP)-type oils in perilla
